MNXR119126: reaction in the MetaNetX namespace

Reaction: CMP-5'-(3-aminopropyl)phosphonate + O2 + NADPH = CMP-5'-(N-hydroxy-3-aminopropyl)phosphonate + NADP(+) + H2O
Mass and charge balanced.
Compounds:
- CMP-5'-(3-aminopropyl)phosphonate (MNXM148161; chebi:229206), C12H21N4O10P2, charge -1, SMILES NC1=NC(=O)N([C@@H]2O[C@H](COP(=O)([O-])OP(=O)([O-])CCC[NH3+])[C@@H](O)[C@H]2O)C=C1
- O2 (MNXM735438; chebi:15379), O2, charge 0, SMILES O=O
- NADPH (MNXM738702; chebi:57783), C21H26N7O17P3, charge -4, SMILES NC(=O)C1=CN([C@@H]2O[C@H](COP(=O)([O-])OP(=O)([O-])OC[C@H]3O[C@@H](N4C=NC5=C4N=CN=C5N)[C@H](OP(=O)([O-])[O-])[C@@H]3O)[C@@H](O)[C@H]2O)C=CC1
- CMP-5'-(N-hydroxy-3-aminopropyl)phosphonate (MNXM148162; chebi:229207), C12H20N4O11P2, charge -2, SMILES NC1=NC(=O)N([C@@H]2O[C@H](COP(=O)([O-])OP(=O)([O-])CCCNO)[C@@H](O)[C@H]2O)C=C1
- NADP(+) (MNXM5; chebi:58349), C21H25N7O17P3, charge -3, SMILES NC(=O)C1=CC=C[N+]([C@@H]2O[C@H](COP(=O)([O-])OP(=O)([O-])OC[C@H]3O[C@@H](N4C=NC5=C4N=CN=C5N)[C@H](OP(=O)([O-])[O-])[C@@H]3O)[C@@H](O)[C@H]2O)=C1
- H2O (WATER; mnx:WATER), H2O, charge 0, SMILES [H]O[H]
EC numbers: 1.14.13

The same reaction in each source database:
- MetaCyc RXN-15079: CMP-5'-3-(aminopropyl)phosphonate + NADPH + dioxygen => CMP-5'-N-hydroxy-3-(aminopropyl)phosphonate + NADP+ + H2O
- Rhea 78491: CMP-5'-(3-aminopropyl)phosphonate + NADPH + O2 = CMP-5'-(N-hydroxy-3-aminopropyl)phosphonate + NADP(+) + H2O
- ModelSEED rxn41149: NADPH + O2 + CMP-5'-3-(aminopropyl)phosphonate = H2O + NADP + CMP-5'-N-hydroxy-3-(aminopropyl)phosphonate
